A compound

Properties:
- Formula: C7H9N3. 2HCl
- Exact mass: 207.033
- Mol weight: 208.0883

The compound described above: p-Aminobenzamidine dihydrochloride
KEGG compound C11628

Cross-references:
- CAS: 2498-50-2
- PubChem: 13793
- ChEBI: 10618
- NIKKAJI: J334.649H
